L-proline biosynthesis in Bartonella quintana (strain Toulouse) (Rochalimaea quintana)

Class: Amino-acid biosynthesis

Sub-pathway: L-glutamate 5-semialdehyde from L-glutamate
Step 1 of 2: Glutamate 5-kinase, gene proB (BQ01470), UniProt Q6G0S7, EC 2.7.2.11
  L-glutamate + ATP = L-glutamyl 5-phosphate + ADP [RHEA:14877]
  Location: Cytoplasm
  Function: Catalyzes the transfer of a phosphate group to glutamate to form L-glutamate 5-phosphate.
  Evidence for the pathway: by sequence model
Step 2 of 2: Gamma-glutamyl phosphate reductase, gene proA (BQ01480), UniProt Q6G0S6, EC 1.2.1.41
  L-glutamate 5-semialdehyde + phosphate + NADP(+) = L-glutamyl 5-phosphate + NADPH + H(+) [RHEA:19541]
  Location: Cytoplasm
  Evidence for the pathway: by sequence model
